Left side:
- 1,2,3-trioctanoylglycerol [trioctanoin]: CHEBI:76978; formula C27H50O6, charge 0; SMILES CCCCCCCC(=O)OCC(COC(=O)CCCCCCC)OC(=O)CCCCCCC
- H2O [water]: CHEBI:15377; formula H2O, charge 0; SMILES O
Right side:
- 1,2-dioctanoyl-sn-glycerol: CHEBI:76979; formula C19H36O5, charge 0; SMILES CCCCCCCC(=O)OC[C@H](CO)OC(=O)CCCCCCC
- octanoate: CHEBI:25646; formula C8H15O2, charge -1; SMILES CCCCCCCC(=O)[O-]
- H(+) [hydron]: CHEBI:15378; formula H, charge 1; SMILES [H+]
Reaction SMILES (left to right): CCCCCCCC(=O)OCC(COC(=O)CCCCCCC)OC(=O)CCCCCCC.[H]O[H]>>CCCCCCCC(=O)OC[C@H](CO)OC(=O)CCCCCCC.CCCCCCCC(=O)[O-].[H+]
Status: approved, chemically balanced.

Enzymes curated in Swiss-Prot (5 proteins, 5 organisms):
- Homo sapiens (Human): LIPF, Gastric triacylglycerol lipase (P07098; physiological direction left-to-right; experimental; PMID:2243091)
- Bos taurus (Bovine): LIPF, Gastric triacylglycerol lipase (Q29458; physiological direction left-to-right; by similarity)
- Canis lupus familiaris (Dog) (Canis familiaris): LIPF, Gastric triacylglycerol lipase (P80035; physiological direction left-to-right; by similarity)
- Mus musculus (Mouse): Lipf, Gastric triacylglycerol lipase (Q9CPP7; physiological direction left-to-right; by similarity)
- Rattus norvegicus (Rat): Lipf, Gastric triacylglycerol lipase (P04634; physiological direction left-to-right; by similarity)

Literature: PMID:8448074, PMID:2243091

These participants make up RHEA:40047: 1,2,3-trioctanoylglycerol + H2O = 1,2-dioctanoyl-sn-glycerol + octanoate + H(+)
Gene Ontology function: GO:0004806 triacylglycerol lipase activity
Specific form of: a triacylglycerol + H2O = a 1,2-diacylglycerol + a fatty acid + H(+) (RHEA:35667); 1,2,3-trioctanoylglycerol + H2O = dioctanoylglycerol + octanoate + H(+) (RHEA:47864)
